Pathway figure: Luteolin induces pyroptosis in HT-29 cells by activating the Caspase1/Gasdermin D signalling pathway
Paper: Luteolin induces pyroptosis in HT-29 cells by activating the Caspase1/Gasdermin D signalling pathway. Yiliu Chen, et al. Front Pharmacol. 2022;13:952587. PMC9464948, F6
Text mining of the figure suggests these Homo sapiens genes: NLRP3, IL1B, GSDMD

Caption: A schematic diagram of the molecular mechanism by which Luteolin induced pyroptosis via the activation of the NLRP3/Caspase-1/GSDMD signal axis in HT29 cells.
